MNXR193422: reaction in the MetaNetX namespace

Reaction: 2 NADH + a 5,10-methylenetetrahydrofolate + 2 an oxidized ferredoxin [iron-sulfur] cluster = a 5-methyltetrahydrofolate + 2 a reduced ferredoxin [iron-sulfur] cluster + 2 NAD(+)
Not balanced or not checked.
Compounds:
- NADH (MNXM10; chebi:57945), C21H27N7O14P2, charge -2, SMILES NC(=O)C1=CN([C@@H]2O[C@H](COP(=O)([O-])OP(=O)([O-])OC[C@H]3O[C@@H](N4C=NC5=C4N=CN=C5N)[C@H](O)[C@@H]3O)[C@@H](O)[C@H]2O)C=CC1
- a 5,10-methylenetetrahydrofolate (MNXM162297; metacycM:METHYLENE-THF-GLU-N), C20H21N7O5*, charge -1, SMILES [*]C(=O)CC[C@H](NC(=O)C1=CC=C(N2C[C@H]3CNC4=C(C(=O)NC(N)=N4)N3C2)C=C1)C(=O)[O-]
- an oxidized ferredoxin [iron-sulfur] cluster (MNXM178; metacycM:Oxidized-ferredoxins), Fe2S2*8, charge 2, SMILES [*][*][Fe+3]1([*][*])[S-2][Fe+3]([*][*])([*][*])[S-2]1
- a 5-methyltetrahydrofolate (MNXM1101162; metacycM:5-METHYL-THF-GLU-N), C20H23N7O5*, charge -1, SMILES [*]C(=O)CC[C@H](NC(=O)C1=CC=C(NC[C@H]2CNC3=C(C(=O)NC(N)=N3)N2C)C=C1)C(=O)[O-]
- a reduced ferredoxin [iron-sulfur] cluster (MNXM169; metacycM:Reduced-ferredoxins), Fe2S2*8, charge 1, SMILES [*][*][Fe+2]1([*][*])[S-2][Fe+3]([*][*])([*][*])[S-2]1
- NAD(+) (MNXM8; chebi:57540), C21H26N7O14P2, charge -1, SMILES NC(=O)C1=CC=C[N+]([C@@H]2O[C@H](COP(=O)([O-])OP(=O)([O-])OC[C@H]3O[C@@H](N4C=NC5=C4N=CN=C5N)[C@H](O)[C@@H]3O)[C@@H](O)[C@H]2O)=C1
EC numbers: 1.5.1.M4

The same reaction in each source database:
- MetaCyc RXN-21797: a 5-methyltetrahydrofolate + 2 NAD+ + 2 a reduced ferredoxin [iron-sulfur] cluster <=> a 5,10-methylenetetrahydrofolate + 2 an oxidized ferredoxin [iron-sulfur] cluster + 2 NADH
